Biosynthesis of siderophore group nonribosomal peptides in an unnamed organism
Subsystem of hp26695 (BioModels MODEL2404260001), a genome-scale metabolic model of an unnamed organism. It holds 1 reaction.
The model assigns no subsystems; reactions are grouped by the KEGG pathway of their KEGG reaction, so a group may be only a fragment of its pathway.

reaction | equation | compartment | EC | gene rule | PMID
ICHORS: Isochorismate synthase | Chorismate -> Isochorismate | cytosol | 5.4.4.2, 5.4.99.6 | - | -